LINC01357 (Homo sapiens): relations recorded in Comparative Toxicogenomics Database

LINC01357 is affected by Lactic Acid [PMID 30851411].